Equation: 3-dehydrocarnitine + acetyl-CoA = N,N,N-trimethylglycyl-CoA + acetoacetate
Left side:
- 3-dehydrocarnitine: CHEBI:57885; formula C7H13NO3, charge 0; SMILES C[N+](C)(C)CC(=O)CC(=O)[O-]
- acetyl-CoA [acetyl-CoA(4−)]: CHEBI:57288; formula C23H34N7O17P3S, charge -4; SMILES CC(=O)SCCNC(=O)CCNC(=O)[C@H](O)C(C)(C)COP(=O)([O-])OP(=O)([O-])OC[C@H]1O[C@@H](n2cnc3c(N)ncnc32)[C@H](O)[C@@H]1OP(=O)([O-])[O-]
Right side:
- N,N,N-trimethylglycyl-CoA [N,N,N-trimethylglycyl-CoA(3−)]: CHEBI:85405; formula C26H42N8O17P3S, charge -3; SMILES CC(C)(COP(=O)([O-])OP(=O)([O-])OC[C@H]1O[C@@H](n2cnc3c(N)ncnc32)[C@H](O)[C@@H]1OP(=O)([O-])[O-])[C@@H](O)C(=O)NCCC(=O)NCCSC(=O)C[N+](C)(C)C
- acetoacetate: CHEBI:13705; formula C4H5O3, charge -1; SMILES CC(=O)CC(=O)[O-]
Reaction SMILES (left to right): C[N+](C)(C)CC(=O)CC(=O)[O-].CC(=O)SCCNC(=O)CCNC(=O)[C@H](O)C(C)(C)COP(=O)([O-])OP(=O)([O-])OC[C@H]1O[C@@H](N2C=NC3=C2N=CN=C3N)[C@H](O)[C@@H]1OP(=O)([O-])[O-]>>CC(C)(COP(=O)([O-])OP(=O)([O-])OC[C@H]1O[C@@H](N2C=NC3=C2N=CN=C3N)[C@H](O)[C@@H]1OP(=O)([O-])[O-])[C@@H](O)C(=O)NCCC(=O)NCCSC(=O)C[N+](C)(C)C.CC(=O)CC(=O)[O-]
Status: approved, chemically balanced.

Enzymes curated in Swiss-Prot (2 proteins, 2 organisms):
- Pseudomonas aeruginosa (strain ATCC 15692 / DSM 22644 / CIP 104116 / JCM 14847 / LMG 12228 / 1C / PRS 101 / PAO1): cdhC (Q9HTH7; physiological direction left-to-right; experimental; PMID:24240508)
- Rhizobium meliloti (strain 1021) (Ensifer meliloti) (Sinorhizobium meliloti): bcoG (Q92NF6; physiological direction left-to-right; experimental; PMID:30670548)

Literature: PMID:24240508

Enzyme classification: EC 2.3.1.317, 3-dehydrocarnitine:acetyl-CoA trimethylamine transferase
Cross-references: MetaCyc RXN-20778
Rhea entry RHEA:47044.
